Curated chemical-gene interactions, Comparative Toxicogenomics Database
Organism: Rattus norvegicus

The compound results in decreased activity of protein:
- Ahr (PMID 2160969)

Interactions in context:
- Zinc inhibits the reaction [the compound results in decreased activity of AHR protein] (PMID 2160969)

Effects on cell and tissue processes:
- [Vitamin E affects regulation of metabolic process] which results in increased abundance of the compound, in Serum (PMID 28923436)

Compound: Oxalic Acid (MeSH D019815)
